# PTPN12
Organism: Homo sapiens
Modification: dephosphorylation
Protein name: Tyrosine-protein phosphatase non-receptor type 12

Substrates and sites (the sources may list a subunit or partner of the modifying enzyme):
1. ABL1: Tyr393 [HPRD, SIGNOR; PMID 11163214]; Tyr412 [HPRD; PMID 11163214]
2. ERBB2: Tyr1196 [SIGNOR; PMID 29330094]
3. GIT2: Tyr286 [SIGNOR; PMID 16317044]; Tyr392 [SIGNOR; PMID 16317044]; Tyr592 [SIGNOR; PMID 16317044]
4. INSR: Tyr999 [SIGNOR; PMID 10734133, 8454633]; Tyr1185 [SIGNOR; PMID 10734133, 8454633]; Tyr1189 [SIGNOR; PMID 10734133, 8454633]; Tyr1190 [SIGNOR; PMID 10734133]
5. JAK2: Tyr1007 [SIGNOR; PMID 11731619]; Tyr1008 [SIGNOR; PMID 11731619]
6. PSTPIP1: Tyr345 [HPRD, SIGNOR; PMID 11711533, 11971877]
7. PTK2: Tyr397 [HPRD, SIGNOR; PMID 10400703, 11314030, 19595712]
8. PTK2B: Tyr402 [HPRD, SIGNOR; PMID 11337490, 12231407]; Tyr579 [HPRD, SIGNOR; PMID 11337490]; Tyr580 [HPRD, SIGNOR; PMID 11337490]
9. SHC1: Tyr349 [SIGNOR; PMID 8939605]; Tyr350 [SIGNOR; PMID 8939605]
10. SRC: Tyr419 [SIGNOR; PMID 18482983]
11. WAS: Tyr291 [HPRD, SIGNOR; PMID 11711533, 14707117]